Reaction: Arg-Pro-Arg-Thr-Ser-Ser-Lys (MNXM167109) + ATP (MNXM3) = Arg-Pro-Arg-Thr-Ser-Ser-phosphate-Lys (MNXM167114) + ADP (MNXM40333)
Not balanced or not checked.
Compounds:
- Arg-Pro-Arg-Thr-Ser-Ser-Lys (MNXM167109; sabiorkM:29292)
- ATP (MNXM3; chebi:30616), C10H12N5O13P3, charge -4, SMILES NC1=NC=NC2=C1N=CN2[C@@H]1O[C@H](COP(=O)([O-])OP(=O)([O-])OP(=O)([O-])[O-])[C@@H](O)[C@H]1O
- Arg-Pro-Arg-Thr-Ser-Ser-phosphate-Lys (MNXM167114; sabiorkM:29291)
- ADP (MNXM40333; chebi:456216), C10H12N5O10P2, charge -3, SMILES NC1=NC=NC2=C1N=CN2[C@@H]1O[C@H](COP(=O)([O-])OP(=O)([O-])[O-])[C@@H](O)[C@H]1O

The same reaction in each source database:
- SABIO-RK: ATP + Arg-Pro-Arg-Thr-Ser-Ser-Lys = ADP + Arg-Pro-Arg-Thr-Ser-Ser-phosphate-Lys

Names: non-specific serine/threonine protein kinase
EC numbers: 2.7.11.1 (non-specific serine/threonine protein kinase)
Source identifiers: SABIO-RK 13739
MetaNetX MNXR132290
